Candidate Homo sapiens genes, from OCR of the figure and alias matching: EGFR, ROS1, BRAF, MTOR

Caption: Summary of the major TKIs mutation pathways involved in NSCLC. JAK-STAT, RAS, and PI3K-AKT are three key signaling pathways in NSCLC. These pathways are well-known regulators of cell cycle development, growth, and apoptosis/cell survival; dysregulation is a common feature of human cancers. Modifications in essential pathways will influence DNA methylation modifications, such as elevated DNA methyltransferases (DNMTs), DNA post-translation, and reduced ten-eleven translocation methylcytosine dioxygenases (TETs), enabling amplification of mesenchymal homology box 2 (MEOX2), which has a negative association with patient survival. As a consequence, the expression of key cell cycle checkpoints and tumor suppressor biomarkers (P53, P21, and other related biomarkers) will decrease to allow cancer cell proliferation and survival. Tyrosine kinase inhibitors (TKIs) are a class of drugs specifically designed to target major genomic mutations that act as oncogenic drivers in non-small cell lung cancer (NSCLC). These mutations lead to the overactivation of key signaling pathways, which in turn drive uncontrolled cell proliferation, growth, and survival. As shown in the figure, the primary genomic mutations targeted by TKIs include the following: EGFR mutations: These are common mutations in the epidermal growth factor receptor (EGFR) gene. TKIs inhibit the signaling of the mutated EGFR protein, thereby blocking the downstream signaling pathways like RAS-RAF-MEK-ERK and PI3K-AKT-mTOR. The figure also shows the EGFR T790M mutation, a common resistance mechanism that requires a different type of TKI. ROS1 fusions: A genetic rearrangement involving the ROS1 gene that leads to a constitutively active kinase, which is targeted by specific TKIs. EML4-ALK fusions: A gene fusion that creates an oncogenic protein with constant kinase activity, which is a major target for ALK inhibitors, a type of TKI. The figure also highlights other genomic changes that can act as either primary drivers or resistance mechanisms, such as BRAF V600E mutation, MET amplification, and PIK3CA mutations, all of which can be targeted by specific inhibitors to disrupt the cancer cell’s signaling
Paper: Update on the Treatment of Non-Small Cell Lung Carcinoma (NSCLC). Yousif A. Kariri, et al. J Clin Med. 2025 Oct;14(19). PMC12524700, F1
Pathway figure: The major TKIs mutation pathways involved in NSCLC
